Pathway figure: Opposing TNFA/IL-1Beta- and BMP-2-activated MAPK signaling pathways converge on Runx2 to regulate BMP-2-induced osteoblastic differentiation
Paper: Opposing TNF-α/IL-1β- and BMP-2-activated MAPK signaling pathways converge on Runx2 to regulate BMP-2-induced osteoblastic differentiation. R-L Huang, et al. Cell Death Dis. 2014 Apr;5(4):e1187. PMC4001295, F7
Text mining of the figure suggests these Homo sapiens genes: BMP2, IL1B, SMAD5, SMAD1, RUNX2

Caption: Opposing TNF-α/IL-1β- and BMP-2-activated MAPK signaling pathways converge on Runx2 to regulate BMP-2-induced osteoblastic differentiation. (a) BMP-2 activates the canonical BMP/Smad signaling pathway and non-canonical MAPK pathways to regulate osteoblastic differentiation of osteoprogenitor cells. In the activated MAPK pathways, only p38 and ERK1/2 signaling are required to regulate the expression and activation of Runx2. (b) TNF-α and IL-1β also activate p38, ERK1/2, and JNK1/2 signaling, but they act to oppose the effects of BMP-2 on Runx2 expression and osteoblastic differentiation. (c) Without the positive influence of BMP/Smad signaling, both ERK1/2 and JNK1/2 signaling are activated, but BMP-2-induced Runx2 activity is inhibited, resulting in the suppression of osteoblastic differentiation
